Organism: Arabidopsis thaliana
Source: PlantGSEA

Genes (22):
SPL15 AT2G03750 AT3G07270 SPL13B AT1G69170 ABCD2 CYP71B7 SPL4 AT5G40510 SPL2 SPL13A AT1G22000 AT3G05165 SPL10 SPL11 AT3G28690 BFN1 SPL9 SPL5 TRM22 AT5G38610 AT4G36860

Gene list: BREAKFIELD_PREDICTED_ATH-MIR156H
Predicted targets of ath-miR156h according to Breakfield et al., Genome Research 2011.
Collection: other
